Curated chemical-gene interactions, Comparative Toxicogenomics Database
Organism: Mus musculus

Interactions in context:
- the compound binds to and results in increased activity of AHR protein (PMID 11790108)

Compound: 2-iodobenzenamine (MeSH C552400)
